MNXR183998: reaction in the MetaNetX namespace

Reaction: N-3-fumaramoyl-(S)-2,3-diaminopropanoyl-adenylate (MNXM164925) + ACP (MNXM740696) = AMP (MNXM728294)
Not balanced or not checked.
Compounds:
- N-3-fumaramoyl-(S)-2,3-diaminopropanoyl-adenylate (MNXM164925; metacycM:CPD-18313), C17H23N8O10P, charge 0, SMILES NC(=O)/C=C/C(=O)NC[C@H]([NH3+])C(=O)OP(=O)([O-])OC[C@H]1O[C@@H](N2C=NC3=C2N=CN=C3N)[C@H](O)[C@@H]1O
- ACP (MNXM740696; seedM:cpd11493)
- AMP (MNXM728294; chebi:456215), C10H12N5O7P, charge -2, SMILES NC1=NC=NC2=C1N=CN2[C@@H]1O[C@H](COP(=O)([O-])[O-])[C@@H](O)[C@H]1O

The same reaction in each source database:
- ModelSEED rxn41350: ACP + N-3-fumaramoyl-(S)-2,3-diaminopropanoyl-adenylate = AMP + H+
